dcm-vsr
Escherichia coli K-12 MG1655, RegulonDB 14.5

Location: 2030448-2032317, reverse strand
Promoter sequences: the transcription start is the capital letter

Genes in order:
1. dcm (b1961): DNA-cytosine methyltransferase
2. vsr (b1960): DNA mismatch endonuclease Vsr

Transcription units:
- dcm, vsr. Unrated evidence, PMID 1829427, 8736526.
